Htr7
Organism: Mus musculus
Protein name: 5-hydroxytryptamine receptor 7

Ligands in cell-cell communication lists:
1. Tph1 (Tryptophan 5-hydroxylase 1): listed by Cain 2020, LIANA mouse consensus, NicheNet v1, OmniPath ligrecextra; stimulation; PMID 32196115, 10953292
2. 5-HT-DOPA (made or released through Ddc): listed by CellChatDB v2; SerotoninDopamin signalling; non-protein signaling
3. 5HT (made or released through Tph1+Tph2+Ddc+Slc18a1+Slc18a2): listed by NeuronChatDB; Neurotransmitter
4. Adcyap1 (Pituitary adenylate cyclase-activating polypeptide): listed by NicheNet v1; predicted
5. Adm (Pro-adrenomedullin): listed by NicheNet v1; predicted
6. Adm2 (Protein ADM2): listed by NicheNet v1; predicted
7. Avp (Vasopressin-neurophysin 2-copeptin): listed by NicheNet v1; predicted
8. Calca (Calcitonin gene-related peptide 1): listed by NicheNet v1; predicted
9. Calcb (Calcitonin gene-related peptide 2): listed by NicheNet v1; predicted
10. Cga (Glycoprotein hormones alpha chain): listed by NicheNet v1; predicted
11. Crh (Corticotropin-releasing hormone): listed by NicheNet v1; predicted
12. Fshb (Follitropin subunit beta): listed by NicheNet v1; predicted
13. Gcg (Pro-glucagon): listed by NicheNet v1; predicted
14. Ghrh (Somatoliberin): listed by NicheNet v1; predicted
15. Gip (Gastric inhibitory polypeptide): listed by NicheNet v1; predicted
16. Iapp (Islet amyloid polypeptide): listed by NicheNet v1; predicted
17. Insl3 (Insulin-like 3): listed by NicheNet v1; predicted
18. Lhb (Lutropin subunit beta): listed by NicheNet v1; predicted
19. Nps (Neuropeptide S): listed by NicheNet v1; predicted
20. Pomc (Pro-opiomelanocortin): listed by NicheNet v1; predicted
21. Pth (Parathyroid hormone): listed by NicheNet v1; predicted
22. Pth2 (Tuberoinfundibular peptide of 39 residues): listed by NicheNet v1; predicted
23. Pthlh (Parathyroid hormone-related protein): listed by NicheNet v1; predicted
24. Rln1 (Prorelaxin 1): listed by NicheNet v1; predicted
25. Rln3 (Relaxin-3): listed by NicheNet v1; predicted
26. Sct (Secretin): listed by NicheNet v1; predicted
27. Serotonin: listed by MEBOCOST; metabolite receptor
28. Tph1+Slc18a1: listed by CellChatDB v2; 5-HT signalling; non-protein signaling; PMID 23328530
29. Tph1+Slc18a2: listed by CellChatDB v2; 5-HT signalling; non-protein signaling; PMID 23328530
30. Tph1+Slc6a4: listed by CellChatDB v2; 5-HT signalling; non-protein signaling; PMID 23328530
31. Tph2+Slc18a1: listed by CellChatDB v2; 5-HT signalling; non-protein signaling; PMID 23328530
32. Tph2+Slc18a2: listed by CellChatDB v2; 5-HT signalling; non-protein signaling; PMID 23328530
33. Tph2+Slc6a4: listed by CellChatDB v2; 5-HT signalling; non-protein signaling; PMID 23328530
34. Tshb (Thyrotropin subunit beta): listed by NicheNet v1; predicted
35. Vip (VIP peptides): listed by NicheNet v1; predicted